Organism: Rhizobium leguminosarum bv. viciae

Sub-pathway: (S)-malate from isocitrate
Step 2 of 2: Malate synthase G, gene glcB, UniProt Q937W7, EC 2.3.3.9
  glyoxylate + acetyl-CoA + H2O = (S)-malate + CoA + H(+) [RHEA:18181]
  Cofactors: Mg(2+)
  Location: Cytoplasm
  Evidence for the pathway: by sequence model

Pathway: glyoxylate cycle (carbohydrate metabolism) in Rhizobium leguminosarum bv. viciae.
